Pathway figure: Glycolysis
Paper: Type 2 Diabetes From the Perspective of Telomere Biology. Hongye Cao, et al. Endocrinol Diabetes Metab. 2026 Mar;9(2). PMC13093528, F3
Automatic matches of the figure's words to Homo sapiens gene names (unchecked): TERT, HK2, MYC, GAPDH

Caption: Glycolysis. Disruption of the TERT‐c‐Myc‐glycolysis axis in T2DM. Under hyperglycemia, reduced TERT activity impairs c‐Myc protein stability via the ubiquitin‐proteasome pathway, suppressing transcription of key glycolytic enzymes (e.g., HK2, GAPDH, PKM2). Diminished glycolytic flux leads to: ATP depletion → impaired closure of KATP channels → reduced Ca2+ influx → defective insulin granule exocytosis; Pyruvate deficit → insufficient acetyl‐CoA generation → disrupted cytoplasmic cholesterol/fatty acid synthesis. This axis cooperatively mediates β‐cell dysfunction and peripheral tissue insulin resistance in T2DM (Key: GAPDH, glyceraldehyde‐3‐phosphate dehydrogenase; HK2, hexokinase 2; PKM2, pyruvate kinase M2; TCA, Tricarboxylic Acid Cycle)
